Immunologic Factors
Homo sapiens, Comparative Toxicogenomics Database, MeSH D007155

Immunologic Factors results in decreased expression of protein:
- CCND1, CTNNB1, MYC (PMID 29974605)
- BIRC5 (PMID 27823620)

Immunologic Factors results in decreased expression of mRNA:
- BIRC5, CCND1 (PMID 29974605)

Immunologic Factors results in decreased expression of protein modified form:
- EGFR, STAT3 (PMID 29974605)

Immunologic Factors results in increased expression of protein modified form:
- CASP7 (PMID 29974605)

Immunologic Factors results in increased expression of protein:
- SQSTM1 (PMID 27823620)

Interactions in context:
- [chloroquine diphosphate co-treated with Immunologic Factors] results in increased expression of BCL2 protein (PMID 27823620)
- acetylleucyl-leucyl-norleucinal inhibits the reaction [Immunologic Factors results in decreased expression of BIRC5 protein] (PMID 29974605)
- Chloroquine promotes the reaction [Immunologic Factors results in decreased expression of BIRC5 protein] (PMID 27823620)
- SB 216763 inhibits the reaction [Immunologic Factors results in decreased expression of BIRC5 protein] (PMID 29974605)
- acetylleucyl-leucyl-norleucinal promotes the reaction [Immunologic Factors results in increased expression of CASP7 protein modified form] (PMID 29974605)
- CTNNB1 protein inhibits the reaction [Immunologic Factors results in increased expression of CASP7 protein modified form] (PMID 29974605)
- SB 216763 promotes the reaction [Immunologic Factors results in increased expression of CASP7 protein modified form] (PMID 29974605)
- acetylleucyl-leucyl-norleucinal inhibits the reaction [Immunologic Factors results in decreased expression of CTNNB1 protein] (PMID 29974605)
- SB 216763 inhibits the reaction [Immunologic Factors results in decreased expression of CTNNB1 protein] (PMID 29974605)
- acetylleucyl-leucyl-norleucinal inhibits the reaction [Immunologic Factors results in decreased expression of MYC protein] (PMID 29974605)
- SB 216763 inhibits the reaction [Immunologic Factors results in decreased expression of MYC protein] (PMID 29974605)
- chloroquine diphosphate promotes the reaction [Immunologic Factors results in increased expression of SQSTM1 protein] (PMID 27823620)

Effects on cell and tissue processes:
- [chloroquine diphosphate co-treated with Immunologic Factors] results in increased apoptotic process, in Urinary Bladder, Cell Line, Tumor (PMID 27823620)
- Immunologic Factors results in increased apoptotic process, in Urinary Bladder, Cell Line, Tumor (PMID 27823620)
- Acetylcysteine inhibits the reaction [chloroquine diphosphate promotes the reaction [Immunologic Factors results in decreased cellular metabolic process]], in Urinary Bladder, Cell Line, Tumor (PMID 27823620)
- Acetylcysteine inhibits the reaction [Immunologic Factors results in decreased cellular metabolic process], in Urinary Bladder, Cell Line, Tumor (PMID 27823620)
- chloroquine diphosphate promotes the reaction [Immunologic Factors results in decreased cellular metabolic process], in Urinary Bladder, Cell Line, Tumor (PMID 27823620)
- Immunologic Factors results in decreased cellular metabolic process, in Urinary Bladder, Cell Line, Tumor (PMID 27823620)
- chloroquine diphosphate promotes the reaction [Immunologic Factors results in increased mitochondrial depolarization], in Urinary Bladder, Cell Line, Tumor, Mitochondria (PMID 27823620)
- Immunologic Factors results in increased mitochondrial depolarization, in Urinary Bladder, Cell Line, Tumor, Mitochondria (PMID 27823620)
- chloroquine diphosphate promotes the reaction [Immunologic Factors results in increased negative regulation of mitotic cell cycle], in Urinary Bladder, Cell Line, Tumor (PMID 27823620)
- Immunologic Factors results in increased negative regulation of mitotic cell cycle, in Urinary Bladder, Cell Line, Tumor (PMID 27823620)
- acetylleucyl-leucyl-norleucinal promotes the reaction [Immunologic Factors results in increased positive regulation of apoptotic process], in Lung, Cell Line, Tumor (PMID 29974605)
- CTNNB1 protein inhibits the reaction [Immunologic Factors results in increased positive regulation of apoptotic process], in Lung, Cell Line, Tumor (PMID 29974605)
- Immunologic Factors results in increased positive regulation of apoptotic process, in Lung, Cell Line, Tumor (PMID 29974605)
- SB 216763 promotes the reaction [Immunologic Factors results in increased positive regulation of apoptotic process], in Lung, Cell Line, Tumor (PMID 29974605)
- Acetylcysteine inhibits the reaction [chloroquine diphosphate promotes the reaction [Immunologic Factors results in increased protein lipidation]], in Urinary Bladder, Cell Line, Tumor (PMID 27823620)
- Acetylcysteine inhibits the reaction [Immunologic Factors results in increased protein lipidation], in Urinary Bladder, Cell Line, Tumor (PMID 27823620)
- chloroquine diphosphate promotes the reaction [Immunologic Factors results in increased protein lipidation], in Urinary Bladder, Cell Line, Tumor (PMID 27823620)
- Immunologic Factors results in increased protein lipidation, in Urinary Bladder, Cell Line, Tumor (PMID 27823620)
